# TNFRSF1 A/B
Organism: Homo sapiens

Ligands in cell-cell communication lists:
- Tumor necrosis factor (ligand) superfamily, member 2 (TNFSF2 / TNF-alpha): listed by Kirouac 2010
- lymphotoxin alpha (TNF superfamily, member 1 / TNFSF1 / TNF-beta): listed by Kirouac 2010